huanglian
Homo sapiens, Comparative Toxicogenomics Database, MeSH C494417

Interactions in context:
- [xiongshao co-treated with huanglian] affects the expression of and affects the secretion of ICAM1 protein (PMID 21994025)
- [xiongshao co-treated with huanglian] affects the secretion of IL6 protein (PMID 21994025)
- [xiongshao co-treated with huanglian] affects the expression of SELE protein (PMID 21994025)
- [xiongshao co-treated with huanglian] affects the secretion of TNF protein (PMID 21994025)

Effects on cell and tissue processes:
- [xiongshao co-treated with huanglian] affects inflammatory response, in Human Umbilical Vein Endothelial Cells (PMID 21994025)
